MNXR161806: Phospholipid: diacylglycerol acyltransferase (18:1(9Z)/16:1(9Z)/16:1(9Z))

Reaction: 1-16:1(9Z)-2-lysophosphatidylcholine + Triacylglycerol (18:1(9Z)/16:1(9Z)/16:1(9Z)) = Phosphatidylcholine(16:1(9Z)/16:1(9Z)) + 1,2-Diacyl-sn-glycerol (1-(9Z)-octadecenoyl,2-(9Z)-hexadecenoyl, 18:1(9Z)/16:1(9Z))
Not balanced or not checked.
Compounds:
- 1-16:1(9Z)-2-lysophosphatidylcholine (MNXM1091650; biggM:1agpc161)
- Triacylglycerol (18:1(9Z)/16:1(9Z)/16:1(9Z)) (MNXM1094216; biggM:tag1819Z1619Z1619Z)
- Phosphatidylcholine(16:1(9Z)/16:1(9Z)) (MNXM1093732; biggM:pc161)
- 1,2-Diacyl-sn-glycerol (1-(9Z)-octadecenoyl,2-(9Z)-hexadecenoyl, 18:1(9Z)/16:1(9Z)) (MNXM147343; biggM:12dgr1819Z1619Z)

The same reaction in each source database:
- BiGG PLDAGAT_OLE_HDE_HDE_PC_3_c (Phospholipid: diacylglycerol acyltransferase (18:1(9Z)/16:1(9Z)/16:1(9Z))): 1-16:1(9Z)-2-lysophosphatidylcholine + Triacylglycerol (18:1(9Z)/16:1(9Z)/16:1(9Z)) = 1,2-Diacyl-sn-glycerol (1-(9Z)-octadecenoyl,2-(9Z)-hexadecenoyl, 18:1(9Z)/16:1(9Z)) + Phosphatidylcholine(16:1(9Z)/16:1(9Z))
